N-(1-(3-chloro-4-hydroxyphenyl)-3-(1,1-dimethylethyl)-1H-pyrazol-5-yl)-N'-((2-((3-(2-((2-hydroxyethyl)thio)phenyl)-1,2,4-triazolo(4,3-a)pyridin-6-yl)thio)phenyl)methyl)-urea
Homo sapiens, Comparative Toxicogenomics Database, MeSH C569762

Interactions in context:
- N-(1-(3-chloro-4-hydroxyphenyl)-3-(1,1-dimethylethyl)-1H-pyrazol-5-yl)-N'-((2-((3-(2-((2-hydroxyethyl)thio)phenyl)-1,2,4-triazolo(4,3-a)pyridin-6-yl)thio)phenyl)methyl)-urea inhibits the reaction [Lipopolysaccharides results in increased expression of TNF protein] (PMID 21888439)
